Target: GRIK3+GRIK5
Organism: Homo sapiens
Identifier: complex of Q13003_Q16478

Regulation collected from pathway and interaction resources:
- GLS2+SLC17A6 complex acts on GRIK3+GRIK5 [CellChatDB, CellPhoneDB; PMID 24155668, 31776169, 32594024]
- GLS2+SLC17A7 complex acts on GRIK3+GRIK5 [CellChatDB, CellPhoneDB; PMID 24155668, 31776169, 32594024]
- GLS2+SLC17A8 complex acts on GRIK3+GRIK5 [CellChatDB, CellPhoneDB; PMID 24155668, 31776169, 32594024]
- GLS2+SLC1A1 complex acts on GRIK3+GRIK5 [CellChatDB, CellPhoneDB; PMID 24155668, 31776169, 32594024]
- GLS2+SLC1A2 complex acts on GRIK3+GRIK5 [CellChatDB, CellPhoneDB; PMID 24155668, 31776169, 32594024]
- GLS2+SLC1A3 complex acts on GRIK3+GRIK5 [CellChatDB, CellPhoneDB; PMID 24155668, 31776169, 32594024]
- GLS2+SLC1A6 complex acts on GRIK3+GRIK5 [CellChatDB, CellPhoneDB; PMID 24155668, 31776169, 32594024]
- GLS2+SLC1A7 complex acts on GRIK3+GRIK5 [CellChatDB, CellPhoneDB; PMID 24155668, 31776169, 32594024]
- GLS+SLC17A6 complex acts on GRIK3+GRIK5 [CellChatDB, CellPhoneDB; PMID 24155668, 31776169, 32594024]
- GLS+SLC17A7 complex acts on GRIK3+GRIK5 [CellChatDB, CellPhoneDB; PMID 24155668, 31776169, 32594024]
- GLS+SLC17A8 complex acts on GRIK3+GRIK5 [CellChatDB, CellPhoneDB; PMID 24155668, 31776169, 32594024]
- GLS+SLC1A1 complex acts on GRIK3+GRIK5 [CellChatDB, CellPhoneDB; PMID 24155668, 31776169, 32594024]
- GLS+SLC1A2 complex acts on GRIK3+GRIK5 [CellChatDB, CellPhoneDB; PMID 24155668, 31776169, 32594024]
- GLS+SLC1A3 complex acts on GRIK3+GRIK5 [CellChatDB, CellPhoneDB; PMID 24155668, 31776169, 32594024]
- GLS+SLC1A6 complex acts on GRIK3+GRIK5 [CellChatDB, CellPhoneDB; PMID 24155668, 31776169, 32594024]
- GLS+SLC1A7 complex acts on GRIK3+GRIK5 [CellChatDB, CellPhoneDB; PMID 24155668, 31776169, 32594024]

Intercellular roles and location: cell surface, ion channel, plasma membrane, receptor, transmembrane, transporter